Ponce-de-Léon2013 - Genome scale metabolic model for Blattabacterium cuenoti (iMP240) (BioModels MODEL1311070000): Citric Acid Cycle
Organism: Blattabacterium cuenoti
9 reactions and 15 genes.

1. aconitase, EC 4.2.1.3
   Citrate_C6H5O7 ⇌ Isocitrate_C6H5O7  (cytosol)
   Genes: BLBBGE_017

2. isocitrate dehydrogenase (NADP), EC 1.1.1.42
   Isocitrate_C6H5O7 + Nicotinamide adenine dinucleotide phosphate_C21H25N7O17P3 → 2-Oxoglutarate_C5H4O5 + CO2_CO2 + Nicotinamide adenine dinucleotide phosphate - reduced_C21H26N7O17P3  (cytosol)
   Genes: BLBBGE_272

3. 2-Oxogluterate dehydrogenase, EC 1.2.4.2
   2-Oxoglutarate_C5H4O5 + Coenzyme A_C21H32N7O16P3S + Nicotinamide adenine dinucleotide_C21H26N7O14P2 → CO2_CO2 + Nicotinamide adenine dinucleotide - reduced_C21H27N7O14P2 + Succinyl-CoA_C25H35N7O19P3S  (cytosol)
   Genes: (BLBBGE_596 or BLBBGE_009) and (BLBBGE_214 or BLBBGE_147) and (BLBBGE_597)

4. succinyl-CoA synthetase (ADP-forming), EC 6.2.1.5
   ATP_C10H12N5O13P3 + Coenzyme A_C21H32N7O16P3S + Succinate_C4H4O4 ⇌ ADP_C10H12N5O10P2 + Phosphate_HO4P + Succinyl-CoA_C25H35N7O19P3S  (cytosol)
   Genes: BLBBGE_591 and BLBBGE_039

5. citrate synthase, EC 2.3.3.1
   Acetyl-CoA_C23H34N7O17P3S + H2O_H2O + Oxaloacetate_C4H2O5 → Citrate_C6H5O7 + Coenzyme A_C21H32N7O16P3S + H+_H  (cytosol)
   Genes: BLBBGE_540

6. malate dehydrogenase, EC 1.1.1.37
   L-Malate_C4H4O5 + Nicotinamide adenine dinucleotide_C21H26N7O14P2 ⇌ H+_H + Nicotinamide adenine dinucleotide - reduced_C21H27N7O14P2 + Oxaloacetate_C4H2O5  (cytosol)
   Genes: BLBBGE_617

7. Fumarate reductase, EC 1.3.5.4
   Fumarate_C4H2O4 + Menaquinol 8_C51H74O2 → Menaquinone 8_C51H72O2 + Succinate_C4H4O4  (cytosol)
   Genes: BLBBGE_151 and BLBBGE_152 and BLBBGE_153

8. succinate dehydrogenase reversible (2-demethyl-menaquinol), EC 1.3.5.1
   2-Demethylmenaquinone 8_C50H70O2 + Succinate_C4H4O4 ⇌ 2-Demethylmenaquinol 8_C50H72O2 + Fumarate_C4H2O4  (cytosol)
   Genes: BLBBGE_151 and BLBBGE_152 and BLBBGE_153

9. fumarase, EC 4.2.1.2
   Fumarate_C4H2O4 + H2O_H2O ⇌ L-Malate_C4H4O5  (cytosol)
   Genes: BLBBGE_536